hsa-miR-6165
Homo sapiens, miRTarBase

Content: experimentally tested microRNA to target interactions; genes are those of the organism named

Repressed targets with strong evidence (1):
- STRN4 (striatin 4): Luciferase reporter assay, qRT-PCR; PMID 32184620

Weak evidence from HITS-CLIP, PMID 19536157 (4):
NCAN, TBC1D13, TRAF2, UTP15

Weak evidence from HITS-CLIP, PMID 23313552 (4):
ZBTB44, CAV1, ZC3H4, FOLR1

Weak evidence from HITS-CLIP, PMID 23824327 (6):
- ALDOA (aldolase, fructose-bisphosphate A)
- CCDC30 (coiled-coil domain containing 30)
- AGO1 (argonaute RISC component 1)
- TEAD3 (TEA domain transcription factor 3)
- JAG2 (jagged canonical Notch ligand 2)
- ZBTB10 (zinc finger and BTB domain containing 10)

Weak evidence from HITS-CLIP, PMID 27418678 (1):
GLP1R

Weak evidence from HITS-CLIP, PMID 28735896 (1):
SEMA6D

Weak evidence from PAR-CLIP, PMID 20371350 (6):
AHNAK2, CBX6, RIMBP3C, SCAMP4, VAV2, ZSWIM1

Weak evidence from PAR-CLIP, PMID 21572407 (8):
- RPS6KA3 (ribosomal protein S6 kinase A3)
- MRPS10 (mitochondrial ribosomal protein S10)
- CRKL (CRK like proto-oncogene, adaptor protein)
- HOXA3 (homeobox A3)
- SLC71A2 (solute carrier family 71 member 2)
- COX6B1 (cytochrome c oxidase subunit 6B1)
- CHAC1 (ChaC glutathione specific gamma-glutamylcyclotransferase 1)
- SERTAD3 (SERTA domain containing 3)

Weak evidence from PAR-CLIP, PMID 22012620 (4):
- BANP (BTG3 associated nuclear protein)
- KREMEN1 (kringle containing transmembrane protein 1)
- CNNM2 (cyclin and CBS domain divalent metal cation transport mediator 2)
- MPDU1 (mannose-P-dolichol utilization defect 1)

Weak evidence from PAR-CLIP, PMID 22100165 (4):
- SLC25A43 (solute carrier family 25 member 43)
- SEMA4F (ssemaphorin 4F)
- CPSF2 (cleavage and polyadenylation specific factor 2)
- PCBD2 (pterin-4 alpha-carbinolamine dehydratase 2)

Weak evidence from PAR-CLIP, PMID 23446348 (9):
ATP6AP1, CLMB, CNIH1, GAS2L3, KIF18B, LUZP1, NUFIP2, POLR1B, UBXN2A

Weak evidence from PAR-CLIP, PMID 23592263 (52):
SH2B3, ERGIC2, RPRM, CDC42SE1, ZNF69, KIF5A, KRT80, SLC19A3, MFRP, ZSWIM4, ALG9, EIF4EBP1, RAB2A, HPCAL1, UCK2, SH3RF1, SH3BP4, HEYL, FADS1, GON7, NCBP3, FEM1A, KLF13, SFMBT2, ZNF101,
PER1, LRTM2, CCDC6, PPM1L, AMER1, KMT5A, HIF3A, ZC3H10, UBALD1, TBC1D28, PNPLA6, DCTN4, CS, PRECSIT, RUBCN, SIK1, VMA21, AGO2, ABCC6, CCL16, BACC1, GABARAP, DNAJC8, TFAP2A, GRB2,
LMBR1L, ASPH

Weak evidence from PAR-CLIP, PMID 23708386 (1):
- IGSF3 (immunoglobulin superfamily member 3)

Weak evidence from PAR-CLIP, PMID 24398324 (4):
NCOA3 NHS CASP2 SFT2D2

Weak evidence from PAR-CLIP, PMID 26701625 (26):
- AP2M1 (adaptor related protein complex 2 subunit mu 1)
- EHD2 (EH domain containing 2)
- GMEB2 (glucocorticoid modulatory element binding protein 2)
- GRAMD1B (GRAM domain containing 1B)
- GTF2F1 (general transcription factor IIF subunit 1)
- HDGF (heparin binding growth factor)
- HMGA1 (high mobility group AT-hook 1)
- IST1 (IST1 factor associated with ESCRT-III)
- KCNK5 (potassium two pore domain channel subfamily K member 5)
- KMT2B (lysine methyltransferase 2B)
- LARP1 (La ribonucleoprotein 1, translational regulator)
- LHX6 (LIM homeobox 6)
- MECP2 (methyl-CpG binding protein 2)
- NACC2 (NACC family member 2)
- PHACTR4 (phosphatase and actin regulator 4)
- PISD (phosphatidylserine decarboxylase)
- RAB1B (RAB1B, member RAS oncogene family)
- RUSF1 (RUS family member 1)
- SLC39A11 (solute carrier family 39 member 11)
- SLC7A5 (solute carrier family 7 member 5)
- SOCS7 (suppressor of cytokine signaling 7)
- SPEN (spen family transcriptional repressor)
- SRD5A3 (steroid 5 alpha-reductase 3)
- VPS37B (VPS37B subunit of ESCRT-I)
- WSB2 (WD repeat and SOCS box containing 2)
- ZNF436 (zinc finger protein 436)

Weak evidence from PAR-CLIP, PMID 27292025 (7):
- ATOH8 (atonal bHLH transcription factor 8)
- G6PC3 (glucose-6-phosphatase catalytic subunit 3)
- GMPPB (GDP-mannose pyrophosphorylase B)
- NF2 (NF2, moesin-ezrin-radixin like (MERLIN) tumor suppressor)
- PPP1R15A (protein phosphatase 1 regulatory subunit 15A)
- PPP1R16B (protein phosphatase 1 regulatory subunit 16B)
- RETSAT (retinol saturase)
